One carbon pool by folate in an unnamed organism
Subsystem of iRhto1108C (BioModels MODEL2408140001), a genome-scale metabolic model of an unnamed organism. It holds 20 reactions and 13 genes.
The model assigns no subsystems; reactions are grouped by the KEGG pathway of their KEGG reaction, so a group may be only a fragment of its pathway.

1. 5-formethyltetrahydrofolate cyclo-ligase (FTHFCL_c), EC 6.3.3.2
   5-formyltetrahydrofolic acid + ATP => ADP + 5,10-methenyl-THF + phosphate  (cytoplasm)
   Genes: FAU1

2. methylenetetrahydrofolate dehydrogenase (NADP) (MTHFD_c), EC 1.5.1.5
   5,10-methylenetetrahydrofolate + NADP(+) <=> 5,10-methenyl-THF + NADPH  (cytoplasm)
   Genes: unknown gene

3. methenyltetrahydrofolate cyclohydrolase (MTHFC_c), EC 1.5.1.5
   H2O + 5,10-methenyl-THF <=> 10-formyl-THF + H+  (cytoplasm)
   Genes: unknown gene
   Note: gapfill reaction, gpr consists of mitochondrial C-1 THF synthase

4. glycinamide ribotide transformylase (GARFT_c), EC 2.1.2.2
   10-formyl-THF + 5-phospho-ribosyl-glycineamide => 5'-phosphoribosyl-N-formylglycineamide + H+ + THF  (cytoplasm)
   Genes: ADE8

5. glycine hydroxymethyltransferase (GHMT2r_c), EC 2.1.2.1
   L-serine + THF <=> L-glycine + H2O + 5,10-methylenetetrahydrofolate  (cytoplasm)
   Genes: SHM2

6. 5,10-methylenetetrahydrofolate reductase (NADPH) (MTHFR3_c), EC 1.5.1.20
   H+ + 5,10-methylenetetrahydrofolate + NADPH => 5-methyltetrahydrofolate + NADP(+)  (cytoplasm)
   Genes: MET12 and MET13
   Note: Coradetti2018 reported that MET12 and MET13 mutant were both methionine auxotrophic thus suggest the gpr of rt7115 and rt0876

7. methionine synthase (METS_c), EC 2.1.1.14
   5-methyltetrahydrofolate + L-homocysteine => L-methionine + THF  (cytoplasm)
   Genes: MET6

8. phosphoribosylaminoimidazolecarboxamide formyltransferase (AICART_c), EC 2.1.2.3
   10-formyl-THF + AICAR <=> phosphoribosyl-formamido-carboxamide + THF  (cytoplasm)
   Genes: ADE17,ADE16

9. formate-tetrahydrofolate ligase (FTHFL_c), EC 1.5.1.5
   ATP + formate + THF <=> 10-formyl-THF + ADP + phosphate  (cytoplasm)
   Genes: unknown gene
   Evidence: PMID 8464869
   Note: Irreversible. Found in S. cerevisiae responsible for 10fthf cofactor recovery for adenine and histidine biosynthesis. PubMed 8464869.

10. methylenetetrahydrofolate dehydrogenase (NAD) (MTHFD2i_c), EC 1.5.1.15
   5,10-methylenetetrahydrofolate + NAD => 5,10-methenyl-THF + NADH  (cytoplasm)
   Genes: MTD1

11. thymidylate synthase (TMDS_c), EC 2.1.1.45
   dUMP + 5,10-methylenetetrahydrofolate => dihydrofolic acid + dTMP  (cytoplasm)
   Genes: CDC21 or (CDC21 and rt2476)

12. dihydrofolate reductase (DHFRi_c), EC 1.5.1.3
   dihydrofolic acid + H+ + NADPH => NADP(+) + THF  (cytoplasm)
   Genes: DFR1

13. Folate reductase (FOLR_c), EC 1.5.1.3
   folate + H+ + NADPH => dihydrofolic acid + NADP(+)  (cytoplasm)
   Genes: DFR1

14. Folate reductase (FOLR_m), EC 1.5.1.3
   folate + H+ + NADPH => dihydrofolic acid + NADP(+)  (mitochondrion)
   Genes: DFR1

15. dihydrofolate reductase (DHFRi_m), EC 1.5.1.3
   dihydrofolic acid + H+ + NADPH => NADP(+) + THF  (mitochondrion)
   Genes: DFR1

16. methylenetetrahydrofolate dehydrogenase (NADP) (MTHFD_m), EC 1.5.1.5
   5,10-methylenetetrahydrofolate + NADP(+) <=> 5,10-methenyl-THF + NADPH  (mitochondrion)
   Genes: MIS1

17. methenyltetrahydrofolate cyclohydrolase (MTHFC_m), EC 3.5.4.9
   H2O + 5,10-methenyl-THF <=> 10-formyl-THF + H+  (mitochondrion)
   Genes: MIS1

18. formate-tetrahydrofolate ligase (FTHFL_m), EC 1.5.1.5
   ATP + formate + THF <=> 10-formyl-THF + ADP + phosphate  (mitochondrion)
   Genes: MIS1

19. methionyl-tRNA formyltransferase (FMETTRS_m), EC 2.1.2.9
   10-formyl-THF + Met-tRNA(Met) => fMet-tRNA(fMet) + H+ + THF  (mitochondrion)
   Genes: FMT1

20. glycine hydroxymethyltransferase (GHMT2r_m), EC 2.1.2.1
   L-serine + THF <=> L-glycine + H2O + 5,10-methylenetetrahydrofolate  (mitochondrion)
   Genes: unknown gene

Genes: MET12, MET13, FAU1, DFR1, MIS1, ADE8, SHM2, MET6, FMT1, MTD1, CDC21, rt2476, ADE17,ADE16